Herc1 mouse PMID:28237314
GO-CAM causal activity model. Organism: Mus musculus.
Gene products: Herc1

Activities:
1. activity of Herc1 [mutant phenotype: PMID 28237314]
   is causally upstream of or within autophagy [mutant phenotype: PMID 28237314]
2. activity of Herc1 [mutant phenotype: PMID 28237314]
   is causally upstream of or within nervous system process [mutant phenotype: PMID 28237314]
3. activity of Herc1 [mutant phenotype: PMID 28237314]
   is causally upstream of or within response to muscle activity [mutant phenotype: PMID 28237314]
4. activity of Herc1 [mutant phenotype: PMID 28237314]
   is causally upstream of or within cerebellar Purkinje cell differentiation [mutant phenotype: PMID 28237314]
5. activity of Herc1 [mutant phenotype: PMID 28237314]
   is causally upstream of or within cerebellum development [mutant phenotype: PMID 28237314]